PRDX5
Organism: Homo sapiens
Identifier: P30044
Protein name: Peroxiredoxin-5, mitochondrial

Regulation collected from pathway and interaction resources:
- Signalling regulators without a cited paper, each activates PRDX5: PRKACA [Wang]
- DEK (Protein DEK) represses transcription of PRDX5 [TRRUST; PMID 19229864]
- GATA1 (Erythroid transcription factor) induces transcription of PRDX5 [ExTRI, NTNU.Curated; PMID 22020876]
- NRF1 (Nuclear respiratory factor 1) induces transcription of PRDX5 [ExTRI, HOCOMOCO, TRRUST, DoRothEA confidence A; PMID 21051700]
- hsa-miR-6855-3p targets the mRNA of PRDX5 [miRTarBase; PMID 31987042]
- Binding partners, no direction known: CCDC90B [HPRD, SPIKE; PMID 16169070]

Intercellular roles and location: ecm, extracellular, intracellular